A mathematical model

Component y0
  values: y0 = 0.4, S0 = 0.01
  d(y0)/dtime = 1 * g0 + c0 + e0
  g0 = h0 * r0
  h0 = {(a00 * y0 + a02 * y2) / (1 + (a00 * y0 + a02 * y2) / S0 * (1 - exp(-(a00 * y0 + a02 * y2) / S0))) if a00 * y0 + a02 * y2 > 0; a00 * y0 + a02 * y2 if a00 * y0 + a02 * y2 <= 0}
  r0 = {1 - exp(S0 * y0^2 / ((a00 * y0 + a02 * y2) * (epsilon - y0)^2)) if y0 < epsilon and a00 * y0 + a02 * y2 < 0; otherwise 1}
Component y1
  values: y1 = 1.4, S1 = 0.01
  d(y1)/dtime = 1 * g1 + e1
  g1 = h1 * r1
  h1 = {(a10 * y0 + a11 * y1 + a12 * y2) / (1 + (a10 * y0 + a11 * y1 + a12 * y2) / S1 * (1 - exp(-(a10 * y0 + a11 * y1 + a12 * y2) / S1))) if a10 * y0 + a11 * y1 + a12 * y2 > 0; a10 * y0 + a11 * y1 + a12 * y2 if a10 * y0 + a11 * y1 + a12 * y2 <= 0}
  r1 = {1 - exp(S1 * y1^2 / ((a10 * y0 + a11 * y1 + a12 * y2) * (epsilon - y1)^2)) if y1 < epsilon and a10 * y0 + a11 * y1 + a12 * y2 < 0; otherwise 1}
Component y2
  values: y2 = 1.17, S2 = 0.01
  d(y2)/dtime = 1 * g2 + e2
  g2 = h2 * r2
  h2 = {(a20 * y0 + a21 * y1 + a22 * y2 + a23 * y3 + a24 * y4) / (1 + (a20 * y0 + a21 * y1 + a22 * y2 + a23 * y3 + a24 * y4) / S2 * (1 - exp(-(a20 * y0 + a21 * y1 + a22 * y2 + a23 * y3 + a24 * y4) / S2))) if a20 * y0 + a21 * y1 + a22 * y2 + a23 * y3 + a24 * y4 > 0; a20 * y0 + a21 * y1 + a22 * y2 + a23 * y3 + a24 * y4 if a20 * y0 + a21 * y1 + a22 * y2 + a23 * y3 + a24 * y4 <= 0}
  r2 = {1 - exp(S2 * y2^2 / ((a20 * y0 + a21 * y1 + a22 * y2 + a23 * y3 + a24 * y4) * (epsilon - y2)^2)) if y2 < epsilon and a20 * y0 + a21 * y1 + a22 * y2 + a23 * y3 + a24 * y4 < 0; otherwise 1}
Component y3
  values: y3 = 0.95, S3 = 0.01
  d(y3)/dtime = 1 * g3
  g3 = h3 * r3
  h3 = {(a32 * y2 + a33 * y3) / (1 + (a32 * y2 + a33 * y3) / S3 * (1 - exp(-(a32 * y2 + a33 * y3) / S3))) if a32 * y2 + a33 * y3 > 0; a32 * y2 + a33 * y3 if a32 * y2 + a33 * y3 <= 0}
  r3 = {1 - exp(S3 * y3^2 / ((a32 * y2 + a33 * y3) * (epsilon - y3)^2)) if y3 < epsilon and a32 * y2 + a33 * y3 < 0; otherwise 1}
Component y4
  values: y4 = 0.65, S4 = 0.01
  d(y4)/dtime = 1 * g4
  g4 = h4 * r4
  h4 = {(a42 * y2 + a44 * y4) / (1 + (a42 * y2 + a44 * y4) / S4 * (1 - exp(-(a42 * y2 + a44 * y4) / S4))) if a42 * y2 + a44 * y4 > 0; a42 * y2 + a44 * y4 if a42 * y2 + a44 * y4 <= 0}
  r4 = {1 - exp(S4 * y4^2 / ((a42 * y2 + a44 * y4) * (epsilon - y4)^2)) if y4 < epsilon and a42 * y2 + a44 * y4 < 0; otherwise 1}
Component model_parameters
  values: a00 = -0.00843, a02 = -0.44, a10 = 0.082, a11 = -0.004, a12 = -0.0668, a20 = 0, a21 = 0.031, a22 = -0.0957, a23 = 0.0576, a24 = 0.000325, a32 = 0.00869, a33 = -0.00857, a42 = 0.000139, a44 = -0.000143, c0 = 0.443 first order rate constant, e0 = 0 first order rate constant, e1 = 0 first order rate constant, e2 = 0 first order rate constant, epsilon = 0.5

This is Modeling robust oscillatory behavior of the hypothalamic-pituitary-adrenal axis (CellML model, repository ModelEngineering/ExplorerSB).

Publication: PMID 16366221

This CellML model runs in OpenCell, PCEnv and COR, and the units are consistent throughout. The model does not quite recreate the published results (although the output is similar), part of the reason for this might be that the original model uses reset rules to define injections of additional hormones, which is not a supported feature in CellML at present.
ABSTRACT: A mathematical model of the hypothalamic-pituitary-adrenal (HPA) axis of the human endocrine system is proposed. This new model provides an improvement over previous models by introducing two nonlinear factors with physiological relevance: 1) a limit to gland size; 2) rejection of negative hormone concentrations. The result is that the new model is by far the most robust; e.g., it can tolerate at least -50% and +100% perturbations to any of its parameters. This high degree of robustness allows one, for the first time, to model features of the system such as circadian rhythm and response to hormone injections. In addition, relative to its closest predecessor, the model is simpler; it contains only about half of the parameters, and yet achieves more functions. The new model provides opportunities for teaching endocrinology within a biological or medical school context; it may also have applications in modeling and studying HPA axis disorders, for example, related to gland size dynamics, abnormal hormone levels, or stress influences.
The original paper reference is cited below:
Modeling robust oscillatory behavior of the hypothalamic-pituitary-adrenal axis, Vadim Kyrylov, Liudmila A. Severyanova, and Amandio Vieira, 2005, IEEE Transactions on Biomedical Engineering, 52, 1977-1983. PubMed ID: 16366221